Organism: Homo sapiens
Location: Membrane; Multi-pass membrane protein
General function: Involved in calcium-activated potassium channel activity
Specific function: Regulatory subunit of the calcium activated potassium KCNMA1 (maxiK) channel. Modulates the calcium sensitivity and gating kinetics of KCNMA1, thereby contributing to KCNMA1 channel diversity. Increases the apparent Ca(2+)/voltage sensitivity of the KCNMA1 channel. It also modifies KCNMA1 channel kinetics and alters its pharmacological properties. It slows down the activation and the deactivation kinetics of the channel. Acts as a negative regulator of smooth muscle contraction by enhancing the calcium sensitivity to KCNMA1. Its presence is also a requirement for internal binding of the KCNMA1 channel opener dehydrosoyasaponin I (DHS-1) triterpene glycoside and for external binding of the agonist hormone 17-beta-estradiol (E2). Increases the binding activity of charybdotoxin (CTX) toxin to KCNMA1 peptide blocker by increasing the CTX association rate and decreasing the dissociation rate
Domains: CaKB (PF03185)

## Associated metabolites
Calcium; Miconazole (PMID 8760033, 1376313)

## Gene Ontology
Component: cell part; membrane
Function: calcium-activated potassium channel activity; calcium activated cation channel activity; cation channel activity; ion channel activity; ion transmembrane transporter activity; substrate-specific transmembrane transporter activity; transmembrane transporter activity; transporter activity
Process: ion transport; cation transport; transport; establishment of localization; monovalent inorganic cation transport; potassium ion transport

## References
PMID 14702039, PMID 15489334, PMID 12434576, PMID 8612769, PMID 8764643, PMID 8799178, PMID 10792058, PMID 10489376, PMID 12136044, PMID 15057310

Protein: Calcium-activated potassium channel subunit beta-1 (gene KCNMB1, UniProt Q16558, HMDBP07753, locus 5q34); also called BK channel subunit beta-1, BKbeta, BKbeta1, Calcium-activated potassium channel subunit beta, Calcium-activated potassium channel, subfamily M subunit beta-1, Charybdotoxin receptor subunit beta-1, Hbeta1, K(VCA)beta-1, Maxi K channel subunit beta-1, Slo-beta, Slo-beta-1